Olfr963 (MGI:MGI:3030797)
GO-CAM causal activity model. Organism: Mus musculus.

Annotated activities:
- Or10d4 acts causally upstream of or within G protein-coupled receptor signaling pathway [sequence alignment: PMID 14611657]
- Or10d4 acts causally upstream of or within sensory perception of smell [sequence alignment: PMID 14611657]
- Or10d4 has olfactory receptor activity [sequence alignment: PMID 14611657]
Other statements:
- Or10d4 (located in membrane) [sequence alignment: PMID 14611657]